Reaction: nitrite (MNXM107) + NAD(+) (MNXM8) + H2O (WATER) = NADH (MNXM10) + nitric acid (MNXM732399)
Mass and charge balanced.
Compounds:
- nitrite (MNXM107; chebi:16301), NO2, charge -1, SMILES O=N[O-]
- NAD(+) (MNXM8; chebi:57540), C21H26N7O14P2, charge -1, SMILES NC(=O)C1=CC=C[N+]([C@@H]2O[C@H](COP(=O)([O-])OP(=O)([O-])OC[C@H]3O[C@@H](N4C=NC5=C4N=CN=C5N)[C@H](O)[C@@H]3O)[C@@H](O)[C@H]2O)=C1
- H2O (WATER; mnx:WATER), H2O, charge 0, SMILES [H]O[H]
- NADH (MNXM10; chebi:57945), C21H27N7O14P2, charge -2, SMILES NC(=O)C1=CN([C@@H]2O[C@H](COP(=O)([O-])OP(=O)([O-])OC[C@H]3O[C@@H](N4C=NC5=C4N=CN=C5N)[C@H](O)[C@@H]3O)[C@@H](O)[C@H]2O)C=CC1
- nitric acid (MNXM732399; chebi:48107), HNO3, charge 0, SMILES [H]O[N+](=O)[O-]

The same reaction in each source database:
- KEGG: Nitrite + NAD+ + H2O <=> Nitrate + NADH + H+

Names: nitrite:NAD+ oxidoreductase; NADH:nitrate oxidoreductase; nitrate reductase (NADH); nitrate reductase [NAD(P)H]
EC numbers: 1.7.1.1 (nitrate reductase (NADH)); 1.7.1.2 (nitrate reductase [NAD(P)H])
Source identifiers: KEGG R00794
MetaNetX MNXR145781
